# hsa-miR-527

Organism: Homo sapiens
Source: DIANA-TarBase

Experimentally supported targets (56):
ATF7IP, PHIP, PPP1R12A, WIPI2, CCNI, EIF4B, POLR1A, PFN1, COPB1, DDB1, FNDC3B, CCND1, WDFY3, ASB1, OTUD1, DUSP5, NONO, FAM20C, ARHGEF10, VPS54, MESD, MAP1B, SLC25A5, TXNRD1, SMARCA1,
SSR3, PRELID3B, SCD, SLC39A14, SLC71A1, RHOB, SF3A3, PGK1, CHAF1A, KAT6A, CLTA, NCOA3, FAT1, INSYN1, RGMB, FOXK1, TRIM59, RAB3GAP1, PCF11, PPP6R3, HAS2, TRIP10, UBXN7, AFTPH, C6orf62,
RCAN1, SOD2, OXSR1, VDAC1, NUCLEOLIN, RRM2
